Pathway: (R)-pantothenate biosynthesis
Organism: Burkholderia multivorans (strain ATCC 17616 / 249)

Class: Cofactor biosynthesis

Sub-pathway: (R)-pantoate from 3-methyl-2-oxobutanoate
Step 1 of 2: 3-methyl-2-oxobutanoate hydroxymethyltransferase, gene panB (Bmul_2630), UniProt A9AGB5, EC 2.1.2.11
  (6R)-5,10-methylene-5,6,7,8-tetrahydrofolate + 3-methyl-2-oxobutanoate + H2O = 2-dehydropantoate + (6S)-5,6,7,8-tetrahydrofolate [RHEA:11824]
  Cofactors: Mg(2+)
  Location: Cytoplasm
  Function: Catalyzes the reversible reaction in which hydroxymethyl group from 5,10-methylenetetrahydrofolate is transferred onto alpha-ketoisovalerate to form ketopantoate.
  Evidence for the pathway: by sequence model

Sub-pathway: beta-alanine from L-aspartate
Step 1 of 1: Aspartate 1-decarboxylase, gene panD (Bmul_0851), UniProt A9AHJ2, EC 4.1.1.11
  L-aspartate + H(+) = beta-alanine + CO2 [RHEA:19497]
  Cofactors: pyruvate
  Location: Cytoplasm
  Function: Catalyzes the pyruvoyl-dependent decarboxylation of aspartate to produce beta-alanine.
  Evidence for the pathway: by sequence model

Sub-pathway: (R)-pantothenate from (R)-pantoate and beta-alanine
Step 1 of 1: Pantothenate synthetase, gene panC (Bmul_0852), UniProt A9AHJ3, EC 6.3.2.1
  (R)-pantoate + beta-alanine + ATP = (R)-pantothenate + AMP + diphosphate + H(+) [RHEA:10912]
  Location: Cytoplasm
  Function: Catalyzes the condensation of pantoate with beta-alanine in an ATP-dependent reaction via a pantoyl-adenylate intermediate.
  Evidence for the pathway: by sequence model
